MNXR185671: reaction in the MetaNetX namespace

Reaction: O-[S-5-hexenoylpantetheine-4'-phosphoryl]serine residue + 2 Oxidized-ferredoxins + 2 H2O = 2 Reduced-ferredoxins + Hexanoyl-ACP + O2
Not balanced or not checked.

The same reaction in each source database:
- ModelSEED rxn44341: O2 + 2 H+ + Hexanoyl-ACP + 2 Reduced-ferredoxins = 2 H2O + 2 Oxidized-ferredoxins + 5-hexenoyl-ACPs
